IL27RA (interleukin 27 receptor subunit alpha)
Homo sapiens, PhosphoSitePlus regulatory sites

Protein type: Membrane protein, integral
UniProt: Q6UWB1

Modified sites with a known effect (1):
- Y613 phosphorylation: TAPLDSGyEKHFLPT | function: molecular association, regulation | process: transcription, altered | protein binding: STAT1 (induced) | note: induces STAT1 phosphorylation | PMID 33871355
